Reaction: S-adenosyl-L-methionine:O-demethylpuromycin O-methyltransferase
KEGG reaction R03633

[Equation]
S-Adenosyl-L-methionine + O-Demethylpuromycin <=> S-Adenosyl-L-homocysteine + Puromycin

[Compounds]
- S-Adenosyl-L-methionine (C00019, C15H22N6O5S)
- S-Adenosyl-L-homocysteine (C00021, C14H20N6O5S)
- Puromycin (C01610, C22H29N7O5)
- O-Demethylpuromycin (C02864, C21H27N7O5)

[Substrate-product pairs]
- S-Adenosyl-L-methionine / S-Adenosyl-L-homocysteine (RC00003)
- Puromycin / O-Demethylpuromycin (RC00392)

[Enzymes]
- O-demethylpuromycin O-methyltransferase (EC 2.1.1.38)

[Cross-references]
- RHEA: 22283
